One subsystem of OptFlux repository model iBP722, a genome-scale metabolic model of an organism that the file does not name: 4 reactions and 4 genes.
The model file names no subsystems; reactions are grouped by the subsystem or pathway that their identifiers have in BiGG, VMH, KEGG or MetaCyc, so a group may be only a fragment of its pathway.

- 3-Phospho-D-glycerate + NAD+ <=> NADH + 3-Phosphonooxypyruvate + H+ in the cytosol. 3-Phospho-D-glycerate:NAD+ 2-oxidoreductase (EC 1.1.1.95), encoded by Asuc_1869.
- O-Phospho-L-serine + 2-Oxoglutarate <=> L-Glutamate + 3-Phosphonooxypyruvate in the cytosol. 3-Phosphoserine:2-oxoglutarate aminotransferase (EC 2.6.1.52), encoded by Asuc_0922.
- 5,10-Methylenetetrahydrofolate + Glycine + Water <=> L-Serine + Tetrahydrofolate in the cytosol. 5,10-Methylenetetrahydrofolate:glycine hydroxymethyltransferase (EC 2.1.2.1), encoded by Asuc_1360.
- O-Phospho-L-serine + Water => L-Serine + Orthophosphate in the cytosol. O-phospho-L-serine phosphohydrolase (EC 3.1.3.3), encoded by Asuc_2112.

Genes: Asuc_1869, Asuc_0922, Asuc_1360, Asuc_2112

Subsystem: Glycine and Serine Metabolism